MNXR174052: phosphatidylcholine-dolichol O-acyltransferase

Reaction: Lecithin (MNXM1107699) + C80 dolichol (MNXM737448) = 2-Lysophosphatidylcholines (MNXM1108005) + an acyldolichol (MNXM736214)
Not balanced or not checked.
Compounds:
- Lecithin (MNXM1107699; seedM:cpd11624), C10H18NO8P*2, charge 0, SMILES [*]C(=O)OCC(COP(=O)([O-])OCC[N+](C)(C)C)OC([*])=O
- C80 dolichol (MNXM737448; metacycM:CPD-17840), C80H132O, charge 0, SMILES CC(C)=CCC/C(C)=C/CC/C(C)=C/CC/C(C)=C\CC/C(C)=C\CC/C(C)=C\CC/C(C)=C\CC/C(C)=C\CC/C(C)=C\CC/C(C)=C\CC/C(C)=C\CC/C(C)=C\CC/C(C)=C\CC/C(C)=C\CC/C(C)=C\CCC(C)CCO
- 2-Lysophosphatidylcholines (MNXM1108005; seedM:cpd21879), C9H19NO7P*, charge 0, SMILES [*]C(=O)OC[C@@H](O)COP(=O)([O-])OCC[N+](C)(C)C
- an acyldolichol (MNXM736214; metacycM:ACYLDOLICHOL), C81H131O2*, charge 0, SMILES [*]C(=O)OCC[C@@H](C)CC/C=C(/C)CC/C=C(/C)CC/C=C(/C)CC/C=C(/C)CC/C=C(/C)CC/C=C(/C)CC/C=C(/C)CC/C=C(/C)CC/C=C(/C)CC/C=C(/C)CC/C=C(/C)CC/C=C(/C)CC/C=C(\C)CC/C=C(\C)CCC=C(C)C
EC numbers: 2.3.1.83 (phosphatidylcholine--dolichol O-acyltransferase)

The same reaction in each source database:
- ModelSEED rxn17486 (phosphatidylcholine-dolichol O-acyltransferase; 2.3.1.83-RXN.c; 3-sn-phosphatidylcholine:dolichol O-acyltransferase): Lecithin + DOLICHOL = 2-Lysophosphatidylcholines + ACYLDOLICHOL
